Caption: Biosynthetic pathway for terpenoids production and main engineering targets. AtoB, acetyl-CoA acetyltransferase; ERG13, hydroxymethylglutaryl-CoA synthase; tHMGR, truncated HMG-CoA reductase; ERG12, mevalonate kinase; ERG8, phosphomevalonate kinase; MVD1, diphosphomevalonate decarboxylase; IDI, isopentenl-diphosphate δ-isomerase; IspS, isoprene synthase; ISPSLN, mutant isoprene synthase; GPPS2, geranyl diphosphate synthase; ERG20 (IspA), farnesyl pyrophosphate synthethase; SQS, squalene synthase; ADS, amorpha-4,11-diene synthase; CPR, cytochrome P450 reductase; CYP, cytochrome P450 monooxygenase; ERG1, squalene monooxygenase; LUP1, lupeol synthase; CrtE, geranylgeranyl diphosphate synthase; CLS, 8-hydroxy copalyl diphosphate synthase; LPS, LDPP synthase; SCLS, sclareol synthase; CrtB, phytoene synthase; CrtY, lycopene beta-cyclase.
Paper: Current Challenges and Opportunities in Non-native Chemical Production by Engineered Yeasts. Jiwon Kim, et al. Front Bioeng Biotechnol. 2020;8:594061. PMC7767886, F2
Pathway figure: Biosynthetic pathway for terpenoids production and main engineering targets
